Pathway figure: DNA-PKcs in Tumor Immunogenicity
Paper: Unlocking the Therapeutic Potential of DNA-PKcs in Cancer: Comprehensive Insights into Mechanisms and Clinical Applications. Tong Zheng, et al. Cancers (Basel). 2025 Sep;17(17). PMC12427243, F3
Candidate Homo sapiens genes, from OCR of the figure and alias matching: RNF144A, ARIH1, CGAS, GATA3, MTOR, TNF

Caption: Role of DNA-PKcs in Tumor Immunogenicity. It modulates immune responses through: (1) Transcriptional regulation of immune-related factors (2) Phosphorylation-mediated inhibition of cGAS, thereby suppressing the cGAS/STING innate immune pathway (counteracted by ARIH1 through proteasomal degradation of DNA-PKcs) (3) RNF144A-dependent regulation of PD-L1 expression, potentially limiting immune evasion in cancer and (4) In B cells, DNA-PKcs is essential for immunoglobulin class switch recombination (CSR), and its deficiency leads to genomic instability. In T cells, DNA-PKcs modulates Gata3-dependent cytokine production, sustains proliferative capacity by activating the ZAK/mTOR signaling axis, phosphorylates CHK2 and Egr1, thereby enhancing IL-2 expression and promoting T cell activation
